Y 27632
Cavia porcellus, Comparative Toxicogenomics Database, MeSH C108830

Interactions in context:
- Y 27632 inhibits the reaction [sphingosine phosphorylcholine results in increased phosphorylation of MYL9 protein] (PMID 16899767)
